Reaction: UDP-alpha-D-galactose [side 1] = UDP-alpha-D-galactose [side 2]
Mass and charge balanced. Transport between compartments.

The same reaction in each source database:
- BiGG: UDPgalactose [model boundary] = UDPgalactose [extracellular]
- BiGG: UDPgalactose [Golgi] = UDPgalactose [cytosol]
- BiGG: UDPgalactose [nucleus] = UDPgalactose [cytosol]
- BiGG: UDPgalactose [endoplasmic reticulum] = UDPgalactose [cytosol]
- BiGG: UDPgalactose [periplasm] = UDPgalactose [extracellular]
- BiGG: UDPgalactose [peroxisome] = UDPgalactose [cytosol]
- ModelSEED: UDP-galactose [inside] = UDP-galactose [outside]
- ModelSEED: UDP-galactose [outside] = UDP-galactose [inside]
- VMH: UDP-D-galactose(2-) [cytosol] => UDP-D-galactose(2-) [Golgi]
- VMH: UDP-D-galactose(2-) [cytosol] => UDP-D-galactose(2-) [nucleus]
- VMH: UDP-D-galactose(2-) [cytosol] => UDP-D-galactose(2-) [endoplasmic reticulum]

Names: UDPgalactose exchange; UDPgalactose transport Golgi apparatus; UDPgalactose Transport (Nuclear); UDPgalactose Transport, Endoplasmatic Reticulum; UDPgalactose transport via diffusion (extracellular to periplasm); UDPgalactose glycosome transport; UDPGALtex; UDPgalactose transport; UDPgalactose transport via diffusion; TRANS-RXNBWI-115630.cg.maizeexp.UDP-GALACTOSE_UDP-GALACTOSE; TRANS-RXNBWI-115630.ce.maizeexp.UDP-GALACTOSE_UDP-GALACTOSE; TR_met1165_c_v; TR_met1165_c_r; TR_met1165_c_p

Source identifiers: BiGG EX_udpgal_e, BiGG UDPGALt2g, BiGG UDPGALt2n, BiGG UDPGALt2r, BiGG UDPGALtex, BiGG UDPGALtg_1, ModelSEED rxn09349, ModelSEED rxn13413, ModelSEED rxn29910, ModelSEED rxn32697, ModelSEED rxn32699, ModelSEED rxn32705, VMH UDPGALt2g, VMH UDPGALt2n, VMH UDPGALt2r
MetaNetX MNXR146688
